# LexA2 - Xanthomonadales

Organism: Xanthomonadales
Source: RegPrecise 3
Regulator type: Transcription factor
Regulation mode: repressor
Genomes: Xanthomonas campestris pv. campestris str. ATCC 33913 (4 genes); Xanthomonas axonopodis pv. citri str. 306 (4 genes)
Most common sites: GTGTACAAATGTACAC

Regulated gene orthologs, most conserved first:
- lexA2 (SOS-response repressor and protease LexA (EC 3.4.21.88)): 2 of 2 genomes (XCC1098, XAC1196)
- imuA (Predicted RecA/RadA recombinase): 2 of 2 genomes (XCC1099, XAC1197)
- imuB (DNA polymerase-like protein PA0670): 2 of 2 genomes (XCC1100, XAC1198)
- dnaE2 (DNA polymerase III alpha subunit (EC 2.7.7.7)): 2 of 2 genomes (XCC1101, XAC1199)

Biological process: SOS response
Effector: DNA damage
Regulator family: LexA
